Equation: an N-acylsphinganine + 2 Fe(II)-[cytochrome b5] + O2 + 2 H(+) = an N-acyl-(4R)-4-hydroxysphinganine + 2 Fe(III)-[cytochrome b5] + H2O
Left side:
- an N-acylsphinganine [N-acylsphinganine]: CHEBI:31488; formula C19H38NO3R, charge 0; SMILES [1*]C(=O)N[C@@H](CO)[C@H](O)CCCCCCCCCCCCCCC
- O2 [dioxygen]: CHEBI:15379; formula O2, charge 0; SMILES O=O
- 2 x Fe(II)-[cytochrome b5]: GENERIC:10438; reactive part Fe(2+) (CHEBI:29033)
- 2 x H(+) [hydron]: CHEBI:15378; formula H, charge 1; SMILES [H+]
Right side:
- an N-acyl-(4R)-4-hydroxysphinganine [N-acylphytosphingosine]: CHEBI:31998; formula C19H38NO4R, charge 0; SMILES *C(=O)N[C@@H](CO)[C@H](O)[C@H](O)CCCCCCCCCCCCCC
- H2O [water]: CHEBI:15377; formula H2O, charge 0; SMILES O
- 2 x Fe(III)-[cytochrome b5]: GENERIC:10439; reactive part Fe(3+) (CHEBI:29034)
Reaction SMILES (left to right): [1*]C(=O)N[C@@H](CO)[C@H](O)CCCCCCCCCCCCCCC.[Fe+2].[Fe+2].O=O.[H+].[H+]>>*C(=O)N[C@@H](CO)[C@H](O)[C@H](O)CCCCCCCCCCCCCC.[Fe+3].[Fe+3].[H]O[H]
Status: approved, chemically balanced.
Specific form of: a dihydroceramide + 2 Fe(II)-[cytochrome b5] + O2 + 2 H(+) = a phytoceramide + 2 Fe(III)-[cytochrome b5] + H2O (RHEA:55808)
General form of 3 reaction(s):
- N-hexacosanoylsphinganine + 2 Fe(II)-[cytochrome b5] + O2 + 2 H(+) = N-hexacosanoyl-(4R)-hydroxysphinganine + 2 Fe(III)-[cytochrome b5] + H2O (RHEA:33599)
- N-tetracosanoylsphinganine + 2 Fe(II)-[cytochrome b5] + O2 + 2 H(+) = N-tetracosanoyl-(4R)-hydroxysphinganine + 2 Fe(III)-[cytochrome b5] + H2O (RHEA:33679)
- N-octanoylsphinganine + 2 Fe(II)-[cytochrome b5] + O2 + 2 H(+) = N-octanoyl-4-hydroxysphinganine + 2 Fe(III)-[cytochrome b5] + H2O (RHEA:43116)

Enzymes curated in Swiss-Prot (6 proteins, 6 organisms):
- Homo sapiens (Human): DEGS2 (Q6QHC5; physiological direction left-to-right; experimental; PMID:15063729)
- Mus musculus (Mouse): Degs2 (Q8R2F2; physiological direction left-to-right; experimental; PMID:11937514)
- Saccharomyces cerevisiae (strain ATCC 204508 / S288c) (Baker's yeast): SUR2 (P38992; physiological direction left-to-right; experimental; PMID:9368039, PMID:9556590)
- Bos taurus (Bovine): DEGS2 (Q0II71; physiological direction left-to-right; by similarity)
- Caenorhabditis elegans: ttm-5 (G5EC63; physiological direction left-to-right; by similarity)
- Rattus norvegicus (Rat): Degs2 (Q564G3; physiological direction left-to-right; by similarity)

Literature: PMID:16571104, PMID:9368039, PMID:9556590, PMID:15063729, PMID:11937514, PMID:14731113, PMID:11297741

Enzyme classification: EC 1.14.18.5, sphingolipid C4-monooxygenase
Gene Ontology function: GO:0102772 sphingolipid C4-monooxygenase activity
Cross-references: MetaCyc RXN-14250; KEGG R06526
Rhea entry RHEA:46364.
